Pathway figure: Simplified DNA repair pathway diagram
Paper: Recent advances in prostate cancer research: large-scale genomic analyses reveal novel driver mutations and DNA repair defects. Sander Frank, et al. F1000Res. 2018;7:F1000 Faculty Rev-1173. PMC6073096, F4
Automatic matches of the figure's words to Homo sapiens gene names (unchecked): SSB, ATM, ATR, BRCA1, BRCA2, RAD51
Automatic matches of the figure's words to Mus musculus gene names (unchecked): Ssb, Atm, Atr, Brca1, sb, Brca2, Rad51

Caption: Single-strand breaks (SSBs) are recognized by a handful of proteins, including poly (ADP-ribose) polymerase (PARP) and RPA. PARP helps recruit DNA repair machinery to repair SSBs (blue shading). ATR is recruited to the site of damage and activates (phosphorylates) a variety of damage-sensing mediators, including CHK1, which in turn can activate p53 and, depending on other signals, pause the cell cycle until damage is repaired or induce apoptosis. Double-strand breaks (DSBs) recruit a variety of factors, including the M/R/N complex (MRE11, RAD50, and NBS1). This complex recruits and activates ATM, which phosphorylates DSB-sensing mediators, including CHK2. 53BP1 binds to M/R/N on loose DNA ends and promotes non-homologous end joining (NHEJ) repair (orange shading). During late S/G 2 phase, BRCA1 can be activated by ATM and compete with 53BP1 for binding at the M/R/N complex and aid resection of DNA ends to promote homologous recombination (HR) repair (green shading).
